MNXR95391: Acyl-[acyl-carrier-protein] delta9-desaturase ((9Z)-n-C16:1)

Reaction: a reduced ferredoxin [iron-sulfur] cluster + 4 NADP(+) + Cis-hexadec-9-enoyl-[acyl-carrier protein] (n-C16:1) + 2 H2O = an oxidized ferredoxin [iron-sulfur] cluster + palmitoyl-[acyl-carrier protein] + O2 + 4 NADPH
Not balanced or not checked.
Compounds:
- a reduced ferredoxin [iron-sulfur] cluster (MNXM169; metacycM:Reduced-ferredoxins), Fe2S2*8, charge 1, SMILES [*][*][Fe+2]1([*][*])[S-2][Fe+3]([*][*])([*][*])[S-2]1
- NADP(+) (MNXM5; chebi:58349), C21H25N7O17P3, charge -3, SMILES NC(=O)C1=CC=C[N+]([C@@H]2O[C@H](COP(=O)([O-])OP(=O)([O-])OC[C@H]3O[C@@H](N4C=NC5=C4N=CN=C5N)[C@H](OP(=O)([O-])[O-])[C@@H]3O)[C@@H](O)[C@H]2O)=C1
- Cis-hexadec-9-enoyl-[acyl-carrier protein] (n-C16:1) (MNXM89949; biggM:hdeACP), C27H49N2O8PS*, charge -1, SMILES [*]OP(=O)([O-])OCC(C)(C)C(O)C(=O)NCCC(=O)NCCSC(=O)CCCCCCCC=CCCCCCC
- H2O (WATER; mnx:WATER), H2O, charge 0, SMILES [H]O[H]
- an oxidized ferredoxin [iron-sulfur] cluster (MNXM178; metacycM:Oxidized-ferredoxins), Fe2S2*8, charge 2, SMILES [*][*][Fe+3]1([*][*])[S-2][Fe+3]([*][*])([*][*])[S-2]1
- palmitoyl-[acyl-carrier protein] (MNXM728536; chebi:5697), C16H31OS*, charge 0, SMILES [*]SC(=O)CCCCCCCCCCCCCCC
- O2 (MNXM735438; chebi:15379), O2, charge 0, SMILES O=O
- NADPH (MNXM738702; chebi:57783), C21H26N7O17P3, charge -4, SMILES NC(=O)C1=CN([C@@H]2O[C@H](COP(=O)([O-])OP(=O)([O-])OC[C@H]3O[C@@H](N4C=NC5=C4N=CN=C5N)[C@H](OP(=O)([O-])[O-])[C@@H]3O)[C@@H](O)[C@H]2O)C=CC1

The same reaction in each source database:
- BiGG ACP1619ZD9DS (Acyl-[acyl-carrier-protein] delta9-desaturase ((9Z)-n-C16:1)): Reduced ferredoxin + 2 H2O H2O + Cis-hexadec-9-enoyl-[acyl-carrier protein] (n-C16:1) + 4 Nicotinamide adenine dinucleotide phosphate = Oxidized ferredoxin + 4 Nicotinamide adenine dinucleotide phosphate - reduced + O2 O2 + Palmitoyl-ACP (n-C16:0ACP)
